Automatic matches of the figure's words to Homo sapiens gene names (unchecked): PRKAR2A, PPP3R1, PLCD3, PPP3CC, PLCG2, PRKAR2B, PLCB2, PRKACG, PRKACB, PLCD4, PLCG1, PLCB1, PRKAR1B, PLCZ1, PLCD1, PPP3CB, PRKACA, PRKAR1A, PLCB4, PPP3CA, PLCB3, PPP3R2, PLCE1

Caption: Possible signaling pathway for carbachol-induced pigment granule dispersion in bluegill RPE. In conjunction with previous evidence, a pathway that follows carbachol and forskolin (FSK) treatment is proposed. Arrows in red represent the pathway involved in dispersion; whereas, black arrows represent the aggregation pathway. All of the mediators shown have been tested with the exception of calmodulin, which may be required for calcineurin activation [28]. The specific phosphorylated/dephosphorylated substrate(s) is(are) unknown. Abbreviations used are as follows (listed alphabetically): ATP, adenosine triphosphate; Ca2+i, intracellular free calcium ions; cAMPi, intracellular cyclic adenosine monophosphate; DAG, diacylglycerol; FSK, forskolin; Gαq, alpha subunit of the Gq family of GTP-binding proteins; IP3, inositol trisphosphate; Modd, muscarinic acetylcholine receptor subtype 1, 3, or 5; PIP2, phosphatidyl inositol bisphosphate;PKA, cAMP-dependent protein kinase;PLC, phospholipase C.
Paper: Carbachol-mediated pigment granule dispersion in retinal pigment epithelium requires Ca2+ and calcineurin. Adam S Johnson, et al. BMC Cell Biol. 2007;8:53-53. PMC2225403, Figure 6
Pathway figure: Possible signaling pathway for carbachol-induced pigment granule dispersion in bluegill RPE
